(R)-S-adenosyl-L-methionine hydrolase (adenosine-forming)
EC 3.13.2.3
Class: Hydrolases > Acting on carbon-sulfur bonds > Thioether and trialkylsulfonium hydrolases
Systematic name: (R)-S-adenosyl-L-methionine hydrolase (adenosine-forming)
Also called: SAM hydroxide adenosyltransferase

Reaction
* (R)-S-adenosyl-L-methionine + H2O = adenosine + L-methionine

Reactions in KEGG
* (R)-S-Adenosyl-L-methionine + H2O <=> Adenosine + L-Methionine (R12098)

Substrates
* (R)-S-adenosyl-L-methionine; H2O

Products
* adenosine; L-methionine

Comment
* The enzyme, found in bacteria and archaea, is involved in removing the (R) isomer of S-adenosyl-L-methionine from the cell. It catalyses a nucleophilic attack of water at the C5' carbon of S-adenosyl-L-methionine to generate adenosine and L-methionine.

Orthologs
* S-adenosyl-L-methionine hydrolase (adenosine-forming) (K22205)

History
* EC 3.13.2.3 created 2018 as EC 3.13.1.8, transferred 2022 to EC 3.13.2.3

References
* Eustaquio AS et al. S-Adenosyl-L-methionine hydrolase (adenosine-forming), a conserved bacterial and archaeal protein related to SAM-dependent halogenases. Chembiochem 9:2215-9 (2008) PMID:18720493
* Deng H et al. Mechanistic insights into water activation in SAM hydroxide adenosyltransferase (duf-62). Chembiochem 10:2455-9 (2009) PMID:19739191
* Kornfuehrer T et al. An Enzyme Containing the Conserved Domain of Unknown Function DUF62 Acts as a Stereoselective (Rs ,Sc )-S-Adenosylmethionine Hydrolase. Chembiochem 21:3495-3499 (2020) PMID:32776704
